Increase, DNA double-strand breaks leads to MLL chromosomal translocation
Key event relationship 1635, AOP-Wiki
Upstream event: Increase, DNA double-strand breaks
Downstream event: MLL chromosomal translocation

Sex: Mixed (high)

Part of:
- Inhibitor binding to topoisomerase II leading to infant leukaemia (AOP 202)

Description:
There is evidence that the inappropriate joining of ‘hanging ends’ following DSB happens in the same transcriptional factory (hub), and the result is a fusion gene and ultimately protein product (Cowell & Austin 2012; Pendleton et al 2014; Sanjuan-Pla et al 2015). The first part of this description has not been shown in the putative target cell, which is still not unequivocally identified, but for the second part there is ample evidence of formation of MLL-AF4 fusion product that has been a result of a very early chromosomal translocation and rejoining. It is of interest that the simultaneously induced specific DSBs in the MLL gene and two different translocation partners (AF4 and AF9) by engineered nucleases in human HSPCs resulted in specific ‘patient-like’ chromosomal translocations (Breese et al 2016).

Biological plausibility:
The KER as such is biologically plausible and strong. DNA strand breaks, if not resulting in cell death, may lead to chromosomal translocation in the surviving cell population (McClendon et al. 2007). DNA breaks and MLL rearrangements by etoposide and bioflavonoids have been demonstrated in human fetal liver haematopoietic stem cells, in human embryonic stem cells and in human prehaematopoietic mesenchymal stem cells as well as in cord blood mononuclear cells (Ishii et al 2002; Blanco et al 2004; Moneypenny et al 2006; Bueno et al 2009; Menendez et al 2009), which shows that DSB (in this specific case due to TopoII poisoning) -associated MLL rearrangements are produced in appropriate human cells in utero.

Empirical evidence:
Etoposide treatment in vivo in mice at day 13.5 of pregnancy induces MLL breakage in fetal liver haematopoietic stem cells in utero, but MLL-rearranged fusion mRNAs were detected only in mice which were defective in the DNA damage response, i.e. atm knockout mice. A fusion gene analogous to MLL-AF4 was not detectable in the wild type mice. In this study, an intraperitoneal injection of 10 mg/kg of etoposide into pregnant mice at day 13.5 of pregnancy resulted in a maximum fetal liver concentration of about 5 µM. A dose of 0.5 mg/kg did not result in a measurable concentration. A statistically significant increase (about 6-fold) in DSBs in the MLL gene of isolated fetal liver haematopoietic stem cells was observed after a single dose of 1 mg/kg to pregnant mice. A clear activation of DNA damage response was observed at the dose of 10 mg/kg (Nanya et al. 2016).
There is information about etoposide-induced DSB and MLL chromosomal translocation in human HSPCs at different ontogeny stages, spanning from embryonic to adult HSPCs.
In vitro, a single-pulse of etoposide induced DSBs measured by g-H2AX staining in all primary cell types tested (hESC-, fetal-, neonatal- and adult-derived CD34+ HSPCs) In embryonic (hESC-derived) and neonatal (CB-derived) CD34+ HSPCs ETO showed a significant trend towards higher frequency of MLL breaks than control. Median fluorescence intensity (MFI) of γ-H2AX determined at 3h, 6h, and 12h after a single-pulse (0 h) exposure to 10µM etoposide rapidly (3 h) induced the expression of γ-H2AX regardless the cell type targeted. Fetal Bone Marrow, Cord Blood and Peripheral Blood -derived CD34+ HSPCs managed to partially repair the DSBs overtime (6 h and 12 h). In contrast, etoposide-induced DSBs seem irreversible in hESC (Rodriguez et al. 2020). ​​​​MLL gene breaks was demonstrated upon single-pulse exposure to etoposide at 1uM in undifferentiated hESC and HESC-derived CD34+ hematopoietic cells (Rodriguez et al. 2020)

Uncertainties and inconsistencies:
A target cell, i.e. leukaemia-initiating cell, has not been identified with sufficient confidence and consequently there is no target cell model to recapitulate the linkage between TopoII inhibition (‘poisoning’) and the production of DSB in an appropriate target. Recently, by the expression of engineered nucleases (TALENs) to induce simultaneous patient specific double strand breaks in the MLL gene and two different known translocation partners (AF4 and AF9), Breese et al (2015) were able to produce specific chromosomal translocations in K562 cells and in primary HSPCs.

Taxonomic applicability:
Seminal studies demonstrated an in utero, pre-natal origin of these MLLr in monozygotic twins with concordant B-ALL, in retrospective analysis in Guthrie cards and cord bloods (Ford et al., 1993; Gale et al., 1997). A single-pulse of etoposide induces DSBs measured by g-H2AX staining in all primary cell types tested (hESC, fetal-, neonatal- and adult-derived CD34+ HSPCs)(Rodriguez et al. 2020).

References:
Blanco JG, Edick MJ, Relling MV. Etoposide induces chimeric Mll gene fusions. FEDERATION OF AMERICAN SOCIETIES FOR EXPERIMENTAL BIOLOGY (FASEB) 2004; 18(1):173–5. doi: 10.1096/fj.03-0638fje
Breese EH, Buechele C, Dawson C, Cleary ML, Porteus MH. Use of Genome Engineering to Create Patient Specific MLL Translocations in Primary Human Hematopoietic Stem and Progenitor Cells. Public Library of Science (PLoS ONE) 2015 Sep 9;10(9):e0136644. doi: 10.1371/journal.pone.0136644.
Buechele C, Breese EH, Schneidawind D, Lin CH, Jeong J, Duque-Afonso J, Wong SH, Smith KS, Negrin RS, Porteus M, Cleary ML. MLL leukemia induction by genome editing of human CD34+ hematopoietic cells. Blood 2015 Oct 1;126(14):1683-1694. doi: 10.1182/blood-2015-05-646398.
Chen W, Li Q, Hudson WA, Kumar A, Kirchhof N, Kersey JH. A murine Mll-AF4 knock-in model results in lymphoid and myeloid deregulation and hematologic malignancy. Blood Journal 2006; 108(2):669–77. doi: 10.1182/blood-2005-08-3498
Cowell IG and AustinInt CA. Mechanism of Generation of Therapy Related Leukemia in Response to Anti-Topoisomerase II Agents. J. Environ. Res. Public Health 2012, 9(6), 2075-2091; https://doi.org/10.3390/ijerph9062075
Ford, A. M., Ridge, S. A., Cabrera, M. E., Mahmoud, H., Steel, C. M., Chan, L. C., & Greaves, M. (1993). In utero rearrangements in the trithorax-related oncogene in infant leukaemias. Nature, 363(6427), 358–60. https://doi.org/10.1038/363358a0
Gale, K. B., Ford, A. M., Repp, R., Borkhardt, A., Keller, C., Eden, O. B., & Greaves, M. F. (1997). Backtracking leukemia to birth: identification of clonotypic gene fusion sequences in neonatal blood spots. Proceedings of the National Academy of Sciences of the United States of America, 94(25), 13950–4. Retrieved from http://www.ncbi.nlm.nih.gov/pubmed/9391133
Hernandez Jerez AF, Menendez P. Linking pesticide exposure with pediatric leukemia: potential underlying mechanisms. Int J Mol Sci 2016; 17: 461.
Ishii E, Eguchi M, Eguchi-Ishimae M, Yoshida N, Oda M, Zaitsu M, et al. In vitro cleavage of the MLL gene by topoisomerase II inhibitor (etoposide) in normal cord and peripheral blood mononuclear cells. International journal of hematology. 2002; 76(1):74–9.
Li Z, Sun B, Clewell RA, Adeleye Y, Andersen ME, Zhang Q. Dose-response modeling of etoposide-induced DNA damage response. Toxicological Sciences 2014 Feb;137(2):371-84. doi: 10.1093/toxsci/kft259.
Libura J, Slater DJ, Felix CA, Richardson C. Therapy-related acute myeloid leukemia-like MLL rearrangements are induced by etoposide in primary human CD34+ cells and remain stable after clonal expansion. Blood Journal 2005; 105(5):2124–31. doi: 10.1182/blood-2004-07-2683
Libura J, Ward M, Solecka J, Richardson C. Etoposide-initiated MLL rearrangements detected at high frequency in human primitive hematopoietic stem cells with in vitro and in vivo long-term repopulating potential. European Journal of Haematology 2008; 81(3):185–95. doi: 10.1111/j.1600-0609.2008.01103.x
McClendon AK, Osheroff N. DNA Topoisomerase II, Genotoxicity and Cancer. Mutation Research 2007; 623 (1-2): 83-97.
Moneypenny CG, Shao J, Song Y, Gallagher EP. MLL rearrangements are induced by low doses of etoposide in human fetal hematopoietic stem cells. Carcinogenesis. 2006; 27(4):874–81. Epub 2005/12/27. doi: 10.1093/carcin/bgi322
Montecucco A, Zanetta F, Biamonti G. Molecular mechanisms of etoposide. JOURNAL OF EXPERIMENTAL AND CLINICAL SCIENCES. 2015 Jan 19;14:95-108. doi: 10.17179/Journal - Experimental and Clinical Sciences (EXCLI)2015-561.
Nanya M, Sato M, Tanimoto K, Tozuka M, Mizutani S, Takagi M. Dysregulation of the DNA Damage Response and KMT2A Rearrangement in Fetal Liver Hematopoietic Cells. Public Library of Science (PLoS ONE). 2015 Dec 11;10(12):e0144540. doi: 10.1371/journal.pone.0144540.
Pendleton M1, Lindsey RH Jr, Felix CA, Grimwade D, Osheroff N. Topoisomerase II and leukemia. Ann N Y Acad Sci. 2014 Mar;1310:98-110. doi: 10.1111/nyas.12358. Epub 2014 Feb 3.
Pitz MW, Desai A, Grossman SA, Blakeley JO. Tissue concentration of systemically administered antineoplastic agents in human brain tumors. Journal of Neuro-Oncology 2011 Sep;104(3):629-38. doi: 10.1007/s11060-011-0564-y.
Relling MV, Yanishevski Y, Nemec J, Evans WE, Boyett JM, Behm FG, Pui CH.Etoposide and antimetabolite pharmacology in patients who develop secondary acute myeloid leukemia. Leukemia. 1998 Mar;12(3):346-52.
Rodríguez‐Cortez, V C, Menéndez, P, 2020. Genotoxicity of permethrin and clorpyriphos on human stem and progenitor cells at different ontogeny stages: implications in leukaemia development. EFSA supporting publication 2020: 17( 5): EN‐1866. 35 pp. doi: 10.2903/sp.efsa.2020.EN‐1866
Stremetzne S, Jaehde U, Kasper R, Beyer J, Siegert W, Schunack W. Considerable plasma levels of a cytotoxic etoposide metabolite in patients undergoing high-dose chemotherapy. European Journal of Cancer 1997 May;33(6):978-9.
Udroiu I., Sgura A. Genotoxicity sensitivity of the developing hematopoietic system. 2012. Mutation Research 2012; 767: 1-7.